iJN1463: Transport, ABC system
Organism: Pseudomonas putida KT2440
137 reactions and 157 genes.

- 1 3 Diaminopropane [periplasm] + ATP [cytosol] + H2O [cytosol] -> 1 3 Diaminopropane [cytosol] + ADP [cytosol] + H+ [cytosol] + Phosphate [cytosol]. 1 3 diaminopromane transport via ABC system  periplasm, no gene assigned.
- 1,5-Diaminopentane [periplasm] + ATP [cytosol] + H2O [cytosol] -> 1,5-Diaminopentane [cytosol] + ADP [cytosol] + H+ [cytosol] + Phosphate [cytosol]. Cadaverine transport via ABC system  periplasm, no gene assigned.
- ATP [cytosol] + 1 4 Diguanidinobutane [periplasm] + H2O [cytosol] -> ADP [cytosol] + 1 4 Diguanidinobutane [cytosol] + H+ [cytosol] + Phosphate [cytosol]. 1 4 Diguanidinobutane transport via ABC system  periplasm, no gene assigned.
- L-Arginine [periplasm] + ATP [cytosol] + H2O [cytosol] -> ADP [cytosol] + L-Arginine [cytosol] + H+ [cytosol] + Phosphate [cytosol]. L-arginine transport via ABC system (periplasm) (EC 3.6.3.21), encoded by (hisP and hisM and hisQ and argT) or (yhdW and yhdY and yhdZ and yhdX).
- ATP [cytosol] + L-Carnosine [periplasm] + H2O [cytosol] -> ADP [cytosol] + L-Carnosine [cytosol] + H+ [cytosol] + Phosphate [cytosol]. Carnosine transport via ABC system  periplasm, encoded by (dppA-I or dppA-II or dppA-III) and dppB and dppC and dppD and dppF.
- ATP [cytosol] + Cys Gly [periplasm] + H2O [cytosol] -> ADP [cytosol] + Cys Gly [cytosol] + H+ [cytosol] + Phosphate [cytosol]. L-Cysteinylglycine (Cys-Gly) transport via ABC system (periplasm), encoded by (dppA-I or dppA-II or dppA-III) and dppB and dppC and dppD and dppF.
- ATP [cytosol] + Choline [periplasm] + H2O [cytosol] -> ADP [cytosol] + Choline [cytosol] + H+ [cytosol] + Phosphate [cytosol]. Choline transport via ABC system (periplasm), encoded by (yehX and (yehW or PP_0871) and PP_0870) or (cbcV and cbcW and cbcX).
- ATP [cytosol] + Choline sulfate [periplasm] + H2O [cytosol] -> ADP [cytosol] + Choline sulfate [cytosol] + H+ [cytosol] + Phosphate [cytosol]. Choline sulfate ABC transporter, encoded by (PP_0075 and PP_0076) or (yehX and (yehW or PP_0871) and PP_0870).
- ATP [cytosol] + L-Carnitine [periplasm] + H2O [cytosol] -> ADP [cytosol] + L-Carnitine [cytosol] + H+ [cytosol] + Phosphate [cytosol]. L-carnitine transport via ABC system (periplasm), encoded by (yehX and (yehW or PP_0871) and PP_0870) or (caiX and cbcV and cbcW).
- ATP [cytosol] + Chromate [periplasm] + H2O [cytosol] -> ADP [cytosol] + Chromate [cytosol] + H+ [cytosol] + Phosphate [cytosol]. Chromate transport via ABC system (periplasm), encoded by (cysA and sbp-II and cysU and cysW) or (cysA and cysU and cysW and sbp-I).
- ATP [cytosol] + D-Cysteine [periplasm] + H2O [cytosol] -> ADP [cytosol] + D-Cysteine [cytosol] + H+ [cytosol] + Phosphate [cytosol]. D-cysteine uptake via ABC system (periplasm), no gene assigned.
- ATP [cytosol] + L-Cysteine [periplasm] + H2O [cytosol] -> ADP [cytosol] + L-Cysteine [cytosol] + H+ [cytosol] + Phosphate [cytosol]. L-cysteine uptake via ABC system (periplasm) (EC 3.6.3.21), encoded by sctC and fliY and sctS.
- ATP [cytosol] + H2O [cytosol] + D Leucine [periplasm] -> ADP [cytosol] + H+ [cytosol] + D Leucine [cytosol] + Phosphate [cytosol]. D leucine transport via ABC system  periplasm, no gene assigned.
- ATP [cytosol] + H2O [cytosol] + D-Lysine [periplasm] -> ADP [cytosol] + H+ [cytosol] + D-Lysine [cytosol] + Phosphate [cytosol]. D lysine transport via ABC system  periplasm, encoded by (PP_0280 and PP_0281 and artJ and aotP) or (hisP and hisM and hisQ and argT) or (PP_3593 and PP_3594 and PP_3595 and PP_3597).
- ATP [cytosol] + N,N-Dimethylglycine [periplasm] + H2O [cytosol] -> ADP [cytosol] + N,N-Dimethylglycine [cytosol] + H+ [cytosol] + Phosphate [cytosol]. Glycine betaine transport via ABC system  periplasm, encoded by cbcV and cbcW and cbcX.
- ATP [cytosol] + Dimethyl sulfone [periplasm] + H2O [cytosol] -> ADP [cytosol] + Dimethyl sulfone [cytosol] + H+ [cytosol] + Phosphate [cytosol]. Dimethyl sulfone transport via ABC system  periplasm, encoded by (ssuA and ssuB and ssuC) or (tauA and tauB-II and tauC).
- ATP [cytosol] + L Ectoine [periplasm] + H2O [cytosol] -> ADP [cytosol] + L Ectoine [cytosol] + H+ [cytosol] + Phosphate [cytosol]. L ectoine transport via ABC system  periplasm, encoded by PP_4425 and PP_4428 and PP_4427 and PP_4426.
- ATP [cytosol] + Ethanesulfonate [periplasm] + H2O [cytosol] -> ADP [cytosol] + Ethanesulfonate [cytosol] + H+ [cytosol] + Phosphate [cytosol]. Ethanesulfonate transport via ABC system (periplasm), encoded by (tauA and tauB-II and tauC) or (ssuA and ssuB and ssuC).
- ATP [cytosol] + D-Glucose [periplasm] + H2O [cytosol] -> ADP [cytosol] + D-Glucose [cytosol] + H+ [cytosol] + Phosphate [cytosol]. D-glucose transport via ABC system (periplasm) (EC 3.6.3.17), encoded by gtsA and gtsB and gtsC and gtsD.
- ATP [cytosol] + L-Glutamate [periplasm] + H2O [cytosol] -> ADP [cytosol] + L-Glutamate [cytosol] + H+ [cytosol] + Phosphate [cytosol]. L-glutamate transport via ABC system (periplasm) (EC 3.6.3.21), encoded by (yhdW and yhdY and yhdZ and yhdX) or (gltI and gltJ and gltL and gltK).
- ATP [cytosol] + Glycine betaine [periplasm] + H2O [cytosol] -> ADP [cytosol] + Glycine betaine [cytosol] + H+ [cytosol] + Phosphate [cytosol]. Glycine betaine transport via ABC system (periplasm), encoded by (yehX and (yehW or PP_0871) and PP_0870) or (cbcV and cbcW and cbcX) or (betX and cbcV and cbcW).
- ATP [cytosol] + L glycinylglutamine [periplasm] + H2O [cytosol] -> ADP [cytosol] + L glycinylglutamine [cytosol] + H+ [cytosol] + Phosphate [cytosol]. L Glycinylglutamine  Gly Gln  transport via ABC system  periplasm, encoded by (dppA-I or dppA-II or dppA-III) and dppB and dppC and dppD and dppF.
- ATP [cytosol] + L glycinylglutamate [periplasm] + H2O [cytosol] -> ADP [cytosol] + L glycinylglutamate [cytosol] + H+ [cytosol] + Phosphate [cytosol]. L Glycinylglutamate  Gly Glu  transport via ABC system  periplasm, encoded by (dppA-I or dppA-II or dppA-III) and dppB and dppC and dppD and dppF.
- ATP [cytosol] + Glycylglycine [periplasm] + H2O [cytosol] -> ADP [cytosol] + Glycylglycine [cytosol] + H+ [cytosol] + Phosphate [cytosol]. L Glycinilglycine  Gly Gly  transport via ABC system  periplasm, encoded by (dppA-I or dppA-II or dppA-III) and dppB and dppC and dppD and dppF.
- ATP [cytosol] + L Glycinylmethionine [periplasm] + H2O [cytosol] -> ADP [cytosol] + L Glycinylmethionine [cytosol] + H+ [cytosol] + Phosphate [cytosol]. L Glycinylmethionine  Gly Met  transport via ABC system  periplasm, encoded by (dppA-I or dppA-II or dppA-III) and dppB and dppC and dppD and dppF.
- ATP [cytosol] + Glycylphenylalanine [periplasm] + H2O [cytosol] -> ADP [cytosol] + Glycylphenylalanine [cytosol] + H+ [cytosol] + Phosphate [cytosol]. L Glycinilphenylalanin  Gly Phe  transport via ABC system  periplasm, encoded by (dppA-I or dppA-II or dppA-III) and dppB and dppC and dppD and dppF.
- ATP [cytosol] + L glycinylserine [periplasm] + H2O [cytosol] -> ADP [cytosol] + L glycinylserine [cytosol] + H+ [cytosol] + Phosphate [cytosol]. L Glycinylserine  Gly Ser  transport via ABC system  periplasm, encoded by (dppA-I or dppA-II or dppA-III) and dppB and dppC and dppD and dppF.
- ATP [cytosol] + Glycine [periplasm] + H2O [cytosol] -> ADP [cytosol] + Glycine [cytosol] + H+ [cytosol] + Phosphate [cytosol]. Glycine transport via ABC system, encoded by yhdW and yhdY and yhdZ and yhdX.
- ATP [cytosol] + Reduced glutathione [cytosol] + H2O [cytosol] -> ADP [cytosol] + Reduced glutathione [periplasm] + H+ [cytosol] + Phosphate [cytosol]. Glutathione export via ABC system (cytoplasm to periplasm), no gene assigned.
- ATP [cytosol] + Guanidinoacetate [periplasm] + H2O [cytosol] -> ADP [cytosol] + Guanidinoacetate [cytosol] + H+ [cytosol] + Phosphate [cytosol]. Guanidinoacetate transport via ABC system  periplasm, no gene assigned.
- ATP [cytosol] + Delta Guanidinovaleric acid [periplasm] + H2O [cytosol] -> ADP [cytosol] + Delta Guanidinovaleric acid [cytosol] + H+ [cytosol] + Phosphate [cytosol]. Guanidinovaleric acid transport via ABC system  periplasm, no gene assigned.
- ATP [cytosol] + H2O [cytosol] + L-Homocysteine [periplasm] -> ADP [cytosol] + H+ [cytosol] + L-Homocysteine [cytosol] + Phosphate [cytosol]. L hcys L transport via ABC system  periplasm, no gene assigned.
- ATP [cytosol] + H2O [cytosol] + L histidinylglycine [periplasm] -> ADP [cytosol] + H+ [cytosol] + L histidinylglycine [cytosol] + Phosphate [cytosol]. L Histidinylglycine  His Gly  transport via ABC system  periplasm, encoded by (dppA-I or dppA-II or dppA-III) and dppB and dppC and dppD and dppF.
- ATP [cytosol] + H2O [cytosol] + L histidinylhistidine [periplasm] -> ADP [cytosol] + H+ [cytosol] + L histidinylhistidine [cytosol] + Phosphate [cytosol]. L Histidinylhistidine  His His  transport via ABC system  periplasm, encoded by (dppA-I or dppA-II or dppA-III) and dppB and dppC and dppD and dppF.
- ATP [cytosol] + H2O [cytosol] + L-Histidine [periplasm] -> ADP [cytosol] + H+ [cytosol] + L-Histidine [cytosol] + Phosphate [cytosol]. L-histidine transport via ABC system (periplasm) (EC 3.6.3.21), encoded by yhdW and yhdY and yhdZ and yhdX.
- ATP [cytosol] + H2O [cytosol] + L-Isoleucine [periplasm] -> ADP [cytosol] + H+ [cytosol] + L-Isoleucine [cytosol] + Phosphate [cytosol]. L-isoleucine transport via ABC system (periplasm), encoded by (livF-I and livG and livM and livH and livK) or (livF-II and braF and braD and PP_4867 and braE) or (yhdW and yhdY and yhdZ and yhdX).
- ATP [cytosol] + H2O [cytosol] + Isethionic acid [periplasm] -> ADP [cytosol] + H+ [cytosol] + Isethionic acid [cytosol] + Phosphate [cytosol]. Isethionate transport via ABC system (periplasm), encoded by (ssuA and ssuB and ssuC) or (tauA and tauB-II and tauC).
- ATP [cytosol] + H2O [cytosol] + Potassium [periplasm] -> ADP [cytosol] + H+ [cytosol] + Potassium [cytosol] + Phosphate [cytosol]. Potassium ABC transporter (periplasm) (EC 3.6.3.10, 3.6.3.12), encoded by kdpA and kdpB and kdpC.
- ATP [cytosol] + H2O [cytosol] + Leucylleucine [periplasm] -> ADP [cytosol] + H+ [cytosol] + Leucylleucine [cytosol] + Phosphate [cytosol]. L leucylleucine  leuleu  transport via ABC system  periplasm, encoded by (dppA-I or dppA-II or dppA-III) and dppB and dppC and dppD and dppF.
- ATP [cytosol] + H2O [cytosol] + L-Leucine [periplasm] -> ADP [cytosol] + H+ [cytosol] + L-Leucine [cytosol] + Phosphate [cytosol]. L-leucine transport via ABC system (periplasm), encoded by (livF-I and livG and livM and livH and livK) or (yhdW and yhdY and yhdZ and yhdX) or (livF-II and braF and braD and PP_4867 and braE).
- ATP [cytosol] + H2O [cytosol] + L-Lysine [periplasm] -> ADP [cytosol] + H+ [cytosol] + L-Lysine [cytosol] + Phosphate [cytosol]. L-lysine transport via ABC system (periplasm) (EC 3.6.3.21), encoded by (hisP and hisM and hisQ and argT) or (PP_0280 and PP_0281 and artJ and aotP) or (PP_3593 and PP_3594 and PP_3595 and PP_3597).
- ATP [cytosol] + H2O [cytosol] + D-Mannose [periplasm] -> ADP [cytosol] + H+ [cytosol] + D-Mannose [cytosol] + Phosphate [cytosol]. Mannose transport via ABC transporter, no gene assigned.
- ATP [cytosol] + H2O [cytosol] + L-Methionine [periplasm] -> ADP [cytosol] + H+ [cytosol] + L-Methionine [cytosol] + Phosphate [cytosol]. L-methionine transport via ABC system (periplasm), encoded by (yhdW and yhdY and yhdZ and yhdX) or (metI and metN and metQ) or (metP and metNB and PP_0221).
- ATP [cytosol] + H2O [cytosol] + Magnesium [periplasm] -> ADP [cytosol] + H+ [cytosol] + Magnesium [cytosol] + Phosphate [cytosol]. Magnesium (Mg+2) ABC transporter (ubtake, periplasm) (EC 3.6.3.2), encoded by mgtA.
- ATP [cytosol] + H2O [cytosol] + Manganese [periplasm] -> ADP [cytosol] + H+ [cytosol] + Manganese [cytosol] + Phosphate [cytosol]. Manganese Mn2 transport via ABC system periplasm (EC 3.6.3.35), encoded by PP_3801 and PP_3802 and PP_3803.
- ATP [cytosol] + H2O [cytosol] + Molybdate [periplasm] -> ADP [cytosol] + H+ [cytosol] + Molybdate [cytosol] + Phosphate [cytosol]. Molybdate transport via ABC system (periplasm) (EC 3.6.3.29), encoded by modA and modB and modC.
- ATP [cytosol] + H2O [cytosol] + Methanesulfonate [periplasm] -> ADP [cytosol] + H+ [cytosol] + Methanesulfonate [cytosol] + Phosphate [cytosol]. Methanesulfonate transport via ABC system (periplasm), encoded by (tauA and tauB-II and tauC) or (ssuA and ssuB and ssuC).
- N-Carbamoylputrescine [periplasm] + ATP [cytosol] + H2O [cytosol] -> N-Carbamoylputrescine [cytosol] + ADP [cytosol] + H+ [cytosol] + Phosphate [cytosol]. Carbamoylputrescine transport via ABC system  periplasm, no gene assigned.
- ATP [cytosol] + H2O [cytosol] + Nitrate [periplasm] -> ADP [cytosol] + H+ [cytosol] + Nitrate [cytosol] + Phosphate [cytosol]. Nitrate transport via ABC system (periplasm) (EC 3.6.3.26), encoded by (PP_0207 and tauB-I and PP_0208) or (PP_3636 and PP_3637 and PP_3635).
- 2-Oxoarginine [periplasm] + ATP [cytosol] + H2O [cytosol] -> 2-Oxoarginine [cytosol] + ADP [cytosol] + H+ [cytosol] + Phosphate [cytosol]. Oxo arginine transport via ABC system  periplasm, no gene assigned.
- ATP [cytosol] + H2O [cytosol] + Ornithine [periplasm] -> ADP [cytosol] + H+ [cytosol] + Ornithine [cytosol] + Phosphate [cytosol]. Ornithine transport via ABC system (periplasm) (EC 3.6.3.21), encoded by (hisP and hisM and hisQ and argT) or (PP_0280 and PP_0281 and artJ and aotP).
- ATP [cytosol] + H2O [cytosol] + 1,2-didodecanoyl-sn-glycerol 3-phosphate [cytosol] -> ADP [cytosol] + H+ [cytosol] + 1,2-didodecanoyl-sn-glycerol 3-phosphate [periplasm] + Phosphate [cytosol]. Phosphatidate transport via ABC system (n-C12:0, periplasm), encoded by msbA.
- ATP [cytosol] + H2O [cytosol] + 1,2-dihexadecanoyl-sn-glycerol 3-phosphate [cytosol] -> ADP [cytosol] + H+ [cytosol] + 1,2-dihexadecanoyl-sn-glycerol 3-phosphate [periplasm] + Phosphate [cytosol]. Phosphatidate transport via ABC system (n-C16:0, periplasm), encoded by msbA.
- ATP [cytosol] + H2O [cytosol] + 1,2-dihexadec-9-enoyl-sn-glycerol 3-phosphate [cytosol] -> ADP [cytosol] + H+ [cytosol] + 1,2-dihexadec-9-enoyl-sn-glycerol 3-phosphate [periplasm] + Phosphate [cytosol]. Phosphatidate transport via ABC system (n-C16:1, periplasm), encoded by msbA.
- ATP [cytosol] + H2O [cytosol] + 1,2-dioctadecanoyl-sn-glycerol 3-phosphate [cytosol] -> ADP [cytosol] + H+ [cytosol] + 1,2-dioctadecanoyl-sn-glycerol 3-phosphate [periplasm] + Phosphate [cytosol]. Phosphatidate transport via ABC system (n-C18:0, periplasm), encoded by msbA.
- ATP [cytosol] + H2O [cytosol] + 1,2-dioctadec-11-enoyl-sn-glycerol 3-phosphate [cytosol] -> ADP [cytosol] + H+ [cytosol] + 1,2-dioctadec-11-enoyl-sn-glycerol 3-phosphate [periplasm] + Phosphate [cytosol]. Phosphatidate transport via ABC system (n-C18:1, periplasm), encoded by msbA.
- ATP [cytosol] + H2O [cytosol] + Phenylacetaldehyde [periplasm] -> ADP [cytosol] + H+ [cytosol] + Phenylacetaldehyde [cytosol] + Phosphate [cytosol]. Phenylacetaldehyde transport via ABC system  periplasm, encoded by PP_3466 or (PP_2673 and PP_2676).
- ATP [cytosol] + H2O [cytosol] + Phosphatidylethanolamine (didodecanoyl, n-C12:0) [cytosol] -> ADP [cytosol] + H+ [cytosol] + Phosphatidylethanolamine (didodecanoyl, n-C12:0) [periplasm] + Phosphate [cytosol]. Phosphatidylethanolamine transport via ABC system (n-C12:0, periplasm), encoded by msbA.
- ATP [cytosol] + H2O [cytosol] + Phosphatidylethanolamine (ditetradecanoyl, n-C14:0) [cytosol] -> ADP [cytosol] + H+ [cytosol] + Phosphatidylethanolamine (ditetradecanoyl, n-C14:0) [periplasm] + Phosphate [cytosol]. Phosphatidylethanolamine transport via ABC system (n-C14:0, periplasm), encoded by msbA.
- ATP [cytosol] + H2O [cytosol] + Phosphatidylethanolamine (ditetradec-7-enoyl, n-C14:1) [cytosol] -> ADP [cytosol] + H+ [cytosol] + Phosphatidylethanolamine (ditetradec-7-enoyl, n-C14:1) [periplasm] + Phosphate [cytosol]. Phosphatidylethanolamine transport via ABC system (n-C14:1, periplasm), encoded by msbA.
- ATP [cytosol] + H2O [cytosol] + Phosphatidylethanolamine (dihexadecanoyl, n-C16:0) [cytosol] -> ADP [cytosol] + H+ [cytosol] + Phosphatidylethanolamine (dihexadecanoyl, n-C16:0) [periplasm] + Phosphate [cytosol]. Phosphatidylethanolamine transport via ABC system (n-C16:0, periplasm), encoded by msbA.
- ATP [cytosol] + H2O [cytosol] + Phosphatidylethanolamine (dihexadec-9enoyl, n-C16:1) [cytosol] -> ADP [cytosol] + H+ [cytosol] + Phosphatidylethanolamine (dihexadec-9enoyl, n-C16:1) [periplasm] + Phosphate [cytosol]. Phosphatidylethanolamine transport via ABC system (n-C16:1, periplasm), encoded by msbA.
- ATP [cytosol] + H2O [cytosol] + Phosphatidylethanolamine (dioctadecanoyl, n-C18:0) [cytosol] -> ADP [cytosol] + H+ [cytosol] + Phosphatidylethanolamine (dioctadecanoyl, n-C18:0) [periplasm] + Phosphate [cytosol]. Phosphatidylethanolamine transport via ABC system (n-C18:0, periplasm), encoded by msbA.
- ATP [cytosol] + H2O [cytosol] + Phosphatidylethanolamine (dioctadec-11-enoyl, n-C18:1) [cytosol] -> ADP [cytosol] + H+ [cytosol] + Phosphatidylethanolamine (dioctadec-11-enoyl, n-C18:1) [periplasm] + Phosphate [cytosol]. Phosphatidylethanolamine transport via ABC system (n-C18:1, periplasm), encoded by msbA.
- ATP [cytosol] + H2O [cytosol] + Phenylethyl alcohol [periplasm] -> ADP [cytosol] + H+ [cytosol] + Phenylethyl alcohol [cytosol] + Phosphate [cytosol]. Phenylethylethanol abc transporter, encoded by PP_2673 and PP_2676.
- ATP [cytosol] + H2O [cytosol] + Phenethylamine [periplasm] -> ADP [cytosol] + H+ [cytosol] + Phenethylamine [cytosol] + Phosphate [cytosol]. Phenyl ethylamine transport via ABC system  periplasm, encoded by PP_3466.
- ATP [cytosol] + H2O [cytosol] + Phosphatidylglycerol (didodecanoyl, n-C12:0) [cytosol] -> ADP [cytosol] + H+ [cytosol] + Phosphatidylglycerol (didodecanoyl, n-C12:0) [periplasm] + Phosphate [cytosol]. Phosphatidylglycerol transport via ABC system (n-C12:0, periplasm), encoded by msbA.
- ATP [cytosol] + H2O [cytosol] + Phosphatidylglycerol (ditetradecanoyl, n-C14:0) [cytosol] -> ADP [cytosol] + H+ [cytosol] + Phosphatidylglycerol (ditetradecanoyl, n-C14:0) [periplasm] + Phosphate [cytosol]. Phosphatidylglycerol transport via ABC system (n-C14:0, periplasm), encoded by msbA.
- ATP [cytosol] + H2O [cytosol] + Phosphatidylglycerol (ditetradec-7-enoyl, n-C14:1) [cytosol] -> ADP [cytosol] + H+ [cytosol] + Phosphatidylglycerol (ditetradec-7-enoyl, n-C14:1) [periplasm] + Phosphate [cytosol]. Phosphatidylglycerol transport via ABC system (n-C14:1, periplasm), encoded by msbA.
- ATP [cytosol] + H2O [cytosol] + Phosphatidylglycerol (dihexadecanoyl, n-C16:0) [cytosol] -> ADP [cytosol] + H+ [cytosol] + Phosphatidylglycerol (dihexadecanoyl, n-C16:0) [periplasm] + Phosphate [cytosol]. Phosphatidylglycerol transport via ABC system (n-C16:0, periplasm), encoded by msbA.
- ATP [cytosol] + H2O [cytosol] + Phosphatidylglycerol (dihexadec-9-enoyl, n-C16:1) [cytosol] -> ADP [cytosol] + H+ [cytosol] + Phosphatidylglycerol (dihexadec-9-enoyl, n-C16:1) [periplasm] + Phosphate [cytosol]. Phosphatidylglycerol transport via ABC system (n-C16:1, periplasm), encoded by msbA.
- ATP [cytosol] + H2O [cytosol] + Phosphatidylglycerol (dioctadecanoyl, n-C18:0) [cytosol] -> ADP [cytosol] + H+ [cytosol] + Phosphatidylglycerol (dioctadecanoyl, n-C18:0) [periplasm] + Phosphate [cytosol]. Phosphatidylglycerol transport via ABC system (n-C18:0, periplasm), encoded by msbA.
- ATP [cytosol] + H2O [cytosol] + Phosphatidylglycerol (dioctadec-11-enoyl, n-C18:1) [cytosol] -> ADP [cytosol] + H+ [cytosol] + Phosphatidylglycerol (dioctadec-11-enoyl, n-C18:1) [periplasm] + Phosphate [cytosol]. Phosphatidylglycerol transport via ABC system (n-C18:1, periplasm), encoded by msbA.
- ATP [cytosol] + H2O [cytosol] + Phosphatidylglycerophosphate (didodecanoyl, n-C12:0) [cytosol] -> ADP [cytosol] + H+ [cytosol] + Phosphatidylglycerophosphate (didodecanoyl, n-C12:0) [periplasm] + Phosphate [cytosol]. Phosphatidylglycerophosphate transport via ABC system (n-C12:0, periplasm), encoded by msbA.
- ATP [cytosol] + H2O [cytosol] + Phosphatidylglycerophosphate (ditetradecanoyl, n-C14:0) [cytosol] -> ADP [cytosol] + H+ [cytosol] + Phosphatidylglycerophosphate (ditetradecanoyl, n-C14:0) [periplasm] + Phosphate [cytosol]. Phosphatidylglycerophosphate transport via ABC system (n-C14:0, periplasm), encoded by msbA.
- ATP [cytosol] + H2O [cytosol] + Phosphatidylglycerophosphate (ditetradec-7-enoyl, n-C14:1) [cytosol] -> ADP [cytosol] + H+ [cytosol] + Phosphatidylglycerophosphate (ditetradec-7-enoyl, n-C14:1) [periplasm] + Phosphate [cytosol]. Phosphatidylglycerophosphate transport via ABC system (n-C14:1, periplasm), encoded by msbA.
- ATP [cytosol] + H2O [cytosol] + Phosphatidylglycerophosphate (dihexadecanoyl, n-C16:0) [cytosol] -> ADP [cytosol] + H+ [cytosol] + Phosphatidylglycerophosphate (dihexadecanoyl, n-C16:0) [periplasm] + Phosphate [cytosol]. Phosphatidylglycerophosphate transport via ABC system (n-C16:0, periplasm), encoded by msbA.
- ATP [cytosol] + H2O [cytosol] + Phosphatidylglycerophosphate (dihexadec-9-enoyl, n-C16:1) [cytosol] -> ADP [cytosol] + H+ [cytosol] + Phosphatidylglycerophosphate (dihexadec-9-enoyl, n-C16:1) [periplasm] + Phosphate [cytosol]. Phosphatidylglycerophosphate transport via ABC system (n-C16:1, periplasm), encoded by msbA.
- ATP [cytosol] + H2O [cytosol] + Phosphatidylglycerophosphate (dioctadecanoyl, n-C18:0) [cytosol] -> ADP [cytosol] + H+ [cytosol] + Phosphatidylglycerophosphate (dioctadecanoyl, n-C18:0) [periplasm] + Phosphate [cytosol]. Phosphatidylglycerophosphate transport via ABC system (n-C18:0, periplasm), encoded by msbA.
- ATP [cytosol] + H2O [cytosol] + Phosphatidylglycerophosphate (dioctadec-11-enoyl, n-C18:1) [cytosol] -> ADP [cytosol] + H+ [cytosol] + Phosphatidylglycerophosphate (dioctadec-11-enoyl, n-C18:1) [periplasm] + Phosphate [cytosol]. Phosphatidylglycerophosphate transport via ABC system (n-C18:1, periplasm), encoded by msbA.
- ATP [cytosol] + H2O [cytosol] + Phosphate [periplasm] -> ADP [cytosol] + H+ [cytosol] + 2 Phosphate [cytosol]. Phosphate transport via ABC system (uptake, periplasm) (EC 3.6.3.27), encoded by (pstA and pstB-I and pstC and pstS) or (PP_5327 and pstB-II and PP_5328 and PP_5329).
- ATP [cytosol] + H2O [cytosol] + Diphosphate [periplasm] -> ADP [cytosol] + H+ [cytosol] + Phosphate [cytosol] + Diphosphate [cytosol]. Phosphate transport via ABC system  uptake  periplasm, encoded by (PP_5327 and pstB-II and PP_5328 and PP_5329) or (pstA and pstB-I and pstC and pstS).
- ATP [cytosol] + H2O [cytosol] + L-Prolinylglycine [periplasm] -> ADP [cytosol] + H+ [cytosol] + Phosphate [cytosol] + L-Prolinylglycine [cytosol]. L-Prolinylglycine (Pro-Gly) transport via ABC system (periplasm), encoded by (dppA-I or dppA-II or dppA-III) and dppB and dppC and dppD and dppF.
- ATP [cytosol] + H2O [cytosol] + L-Proline [periplasm] -> ADP [cytosol] + H+ [cytosol] + Phosphate [cytosol] + L-Proline [cytosol]. L-proline transport via ABC system (periplasm), encoded by (yhdW and yhdY and yhdZ and yhdX) or (opuA and PP_2775) or (yehX and (yehW or PP_0871) and PP_0870).
- ATP [cytosol] + H2O [cytosol] + Putrescine [periplasm] -> ADP [cytosol] + H+ [cytosol] + Phosphate [cytosol] + Putrescine [cytosol]. Putrescine transport via ABC system (periplasm) (EC 3.6.3.31), encoded by (PP_0411 and PP_0413 and PP_0414 and PP_0412) or (spuE and spuF and spuG and spuH) or (spuD and spuF and spuG and spuH) or (potF-II and spuF and spuG and spuH) or (potF-IV and spuF and spuG and spuH) or (potF-I and spuF and spuG and spuH).
- ATP [cytosol] + H2O [cytosol] + D-Ribose [periplasm] -> ADP [cytosol] + H+ [cytosol] + Phosphate [cytosol] + D-Ribose [cytosol]. D-ribose transport via ABC system (periplasm) (EC 3.6.3.17), encoded by rbsA-I and rbsB and rbsC and rbsD.
- ATP [cytosol] + H2O [cytosol] + Selenate [periplasm] -> ADP [cytosol] + H+ [cytosol] + Phosphate [cytosol] + Selenate [cytosol]. Selenatenate transport via ABC system (periplasm), encoded by (tauA and tauB-II and tauC) or (ssuA and ssuB and ssuC) or (cysA and sbp-II and cysU and sbp-I) or (cysA and sbp-II and cysU and cysW).
- ATP [cytosol] + H2O [cytosol] + Siroheme [periplasm] -> ADP [cytosol] + H+ [cytosol] + Phosphate [cytosol] + Siroheme [cytosol]. Siroheme transport via ABC system  periplasm to cytosol, encoded by PP_4689 and hmuV and PP_4688 and PP_4686.
- ATP [cytosol] + H2O [cytosol] + Sulfite [periplasm] -> ADP [cytosol] + H+ [cytosol] + Phosphate [cytosol] + Sulfite [cytosol]. Sulfite transport via ABC system (periplasm), encoded by (cysA and cysU and cysW and sbp-I) or (cysA and sbp-II and cysU and cysW).
- ATP [cytosol] + H2O [cytosol] + Spermidine [periplasm] -> ADP [cytosol] + H+ [cytosol] + Phosphate [cytosol] + Spermidine [cytosol]. Spermidine transport via ABC system (periplasm) (EC 3.6.3.31), encoded by PP_0411 and PP_0413 and PP_0414 and PP_0412.
- ATP [cytosol] + H2O [cytosol] + Sulfoacetate [periplasm] -> ADP [cytosol] + H+ [cytosol] + Phosphate [cytosol] + Sulfoacetate [cytosol]. Sulfoacetate transport via ABC system (periplasm), encoded by (tauA and tauB-II and tauC) or (ssuA and ssuB and ssuC).
- ATP [cytosol] + H2O [cytosol] + Sulfate [periplasm] -> ADP [cytosol] + H+ [cytosol] + Phosphate [cytosol] + Sulfate [cytosol]. Sulfate transport via ABC system (periplasm) (EC 3.6.3.25), encoded by (cysA and sbp-II and cysU and cysW) or (cysA and cysU and cysW and sbp-I).
- ATP [cytosol] + H2O [cytosol] + Taurine [periplasm] -> ADP [cytosol] + H+ [cytosol] + Phosphate [cytosol] + Taurine [cytosol]. Taurine transport via ABC system (periplasm) (EC 3.6.3.36), encoded by (tauA and tauB-II and tauC) or (ssuA and ssuB and ssuC).
- ATP [cytosol] + H2O [cytosol] + L-Threonine [periplasm] -> ADP [cytosol] + H+ [cytosol] + Phosphate [cytosol] + L-Threonine [cytosol]. L-threonine transport via ABC system (periplasm), encoded by livF-I and livG and livM and livH and livK.
- ATP [cytosol] + H2O [cytosol] + Thiosulfate [periplasm] -> ADP [cytosol] + H+ [cytosol] + Phosphate [cytosol] + Thiosulfate [cytosol]. Thiosulfate transport via ABC system (periplasm) (EC 3.6.3.25), encoded by (cysA and sbp-II and cysU and cysW) or (cysA and cysU and cysW and sbp-I).
- ATP [cytosol] + H2O [cytosol] + Tungstate [periplasm] -> ADP [cytosol] + H+ [cytosol] + Phosphate [cytosol] + Tungstate [cytosol]. Tungstate transport via ABC system (periplasm) (EC 3.6.3.55), encoded by modA and modB and modC.
- ATP [cytosol] + H2O [cytosol] + Urea [periplasm] -> ADP [cytosol] + H+ [cytosol] + Phosphate [cytosol] + Urea [cytosol]. Urea transport via ABC system (periplasm), encoded by urtA and urtB and urtC and urtD and urtE.
- ATP [cytosol] + H2O [cytosol] + L-Valine [periplasm] -> ADP [cytosol] + H+ [cytosol] + Phosphate [cytosol] + L-Valine [cytosol]. L-valine transport via ABC system (periplasm), encoded by (livF-I and livG and livM and livH and livK) or (livF-II and braF and braD and PP_4867 and braE) or (livF-I and livG and livM and livH and livK) or (yhdW and yhdY and yhdZ and yhdX).
- ATP [cytosol] + H2O [cytosol] + Zinc [periplasm] -> ADP [cytosol] + H+ [cytosol] + Phosphate [cytosol] + Zinc [cytosol]. Zinc (Zn+2) transport via ABC system (periplasm) (EC 3.6.3.5), encoded by (PP_0120 and znuB and znuC) or (PP_3801 and PP_3802 and PP_3803).
- ATP [cytosol] + H2O [cytosol] + Pentanesulfonate [periplasm] -> ADP [cytosol] + H+ [cytosol] + Pentanesulfonate [cytosol] + Phosphate [cytosol]. Pentanesulfonate transport via ABC system  periplasm, encoded by (ssuA and ssuB and ssuC) or (tauA and tauB-II and tauC).
- ATP [cytosol] + H2O [cytosol] + Taurine [extracellular space] -> ADP [cytosol] + H+ [cytosol] + Phosphate [cytosol] + Taurine [cytosol]. Taurine transport via ABC system (EC 3.6.3.36), encoded by tauB-I or tauB-II.
- ATP [cytosol] + H2O [cytosol] + Phosphate [extracellular space] -> ADP [cytosol] + H+ [cytosol] + 2 Phosphate [cytosol]. Phosphate transport via ABC system (EC 3.6.3.27), encoded by pstB-I or pstB-II.
- ATP [cytosol] + H2O [cytosol] + Putrescine [extracellular space] -> ADP [cytosol] + H+ [cytosol] + Phosphate [cytosol] + Putrescine [cytosol]. Putrescine transport via ABC system (EC 3.6.3.31), encoded by PP_0411 or ydcT or PP_1722 or PP_3817 or spuF.
- ATP [cytosol] + H2O [cytosol] + Protoheme [extracellular space] -> ADP [cytosol] + H+ [cytosol] + Protoheme [cytosol] + Phosphate [cytosol]. Heme transport via ABC system (EC 3.6.3.41), encoded by ccmA.
- ATP [cytosol] + H2O [cytosol] + Molybdate [extracellular space] -> ADP [cytosol] + H+ [cytosol] + Molybdate [cytosol] + Phosphate [cytosol]. Molybdate transport via ABC system (EC 3.6.3.29), encoded by modC.
- ATP [cytosol] + H2O [cytosol] + Sulfate [extracellular space] -> ADP [cytosol] + H+ [cytosol] + Phosphate [cytosol] + Sulfate [cytosol]. Sulfate transport via ABC system (EC 3.6.3.25), encoded by cysA or fbpC.
- 5-Aminopentanoate [periplasm] + ATP [cytosol] + H2O [cytosol] -> 5-Aminopentanoate [cytosol] + ADP [cytosol] + H+ [cytosol] + Phosphate [cytosol]. D amino valeric acid transport via ABC system  periplasm, encoded by livF-I and livG and livM and livH and livK.
- 5-Oxoproline [periplasm] + ATP [cytosol] + H2O [cytosol] -> 5-Oxoproline [cytosol] + ADP [cytosol] + H+ [cytosol] + Phosphate [cytosol]. L oxoproline transport via ABC system, no gene assigned.
- Adenosylcobalamin [periplasm] + ATP [cytosol] + H2O [cytosol] -> Adenosylcobalamin [cytosol] + ADP [cytosol] + H+ [cytosol] + Phosphate [cytosol]. Adenosylcobalamin transport via ABC system (periplasm), encoded by (PP_0524 and hmuV and PP_4688) or (PP_0524 and PP_2417 and PP_2416).
- 2-Aminoethylphosphonate [periplasm] + ATP [cytosol] + H2O [cytosol] -> 2-Aminoethylphosphonate [cytosol] + ADP [cytosol] + H+ [cytosol] + Phosphate [cytosol]. AEP transport via ABC system periplasm, encoded by (phnC and ptxB and phnE and ptxC) or (PP_5135 and fbpC and PP_5136).
- Agmatine [periplasm] + ATP [cytosol] + H2O [cytosol] -> ADP [cytosol] + Agmatine [cytosol] + H+ [cytosol] + Phosphate [cytosol]. Agmatine transport via ABC system  periplasm, no gene assigned.
- D-Alanyl-D-alanine [periplasm] + ATP [cytosol] + H2O [cytosol] -> ADP [cytosol] + D-Alanyl-D-alanine [cytosol] + H+ [cytosol] + Phosphate [cytosol]. D-alanyl-D-alanine (DalaDala) transport via ABC system (periplasm), encoded by (dppA-I or dppA-II or dppA-III) and dppB and dppC and dppD and dppF.
- L-alanine-L-glutamate [periplasm] + ATP [cytosol] + H2O [cytosol] -> L-alanine-L-glutamate [cytosol] + ADP [cytosol] + H+ [cytosol] + Phosphate [cytosol]. L Alaninylglutamate  LalaLglu  transport via ABC system  periplasm, encoded by (dppA-I or dppA-II or dppA-III) and dppB and dppC and dppD and dppF.
- L alaninylhistidine [periplasm] + ATP [cytosol] + H2O [cytosol] -> ADP [cytosol] + L alaninylhistidine [cytosol] + H+ [cytosol] + Phosphate [cytosol]. L Alaninylhistidine  Ala His  transport via ABC system  periplasm, encoded by (dppA-I or dppA-II or dppA-III) and dppB and dppC and dppD and dppF.
- L alaninylleucine [periplasm] + ATP [cytosol] + H2O [cytosol] -> ADP [cytosol] + L alaninylleucine [cytosol] + H+ [cytosol] + Phosphate [cytosol]. L Alaninylleucine  Ala Leu  transport via ABC system  periplasm, encoded by (dppA-I or dppA-II or dppA-III) and dppB and dppC and dppD and dppF.
- L alaninylthreonine [periplasm] + ATP [cytosol] + H2O [cytosol] -> ADP [cytosol] + L alaninylthreonine [cytosol] + H+ [cytosol] + Phosphate [cytosol]. L Alaninylthreonine  Ala thr  transport via ABC system  periplasm, encoded by (dppA-I or dppA-II or dppA-III) and dppB and dppC and dppD and dppF.
- L alaninyltryptophan [periplasm] + ATP [cytosol] + H2O [cytosol] -> ADP [cytosol] + L alaninyltryptophan [cytosol] + H+ [cytosol] + Phosphate [cytosol]. L Alaninyltryptophan  Ala Trp  transport via ABC system  periplasm, encoded by (dppA-I or dppA-II or dppA-III) and dppB and dppC and dppD and dppF.
- L-Alanine [periplasm] + ATP [cytosol] + H2O [cytosol] -> ADP [cytosol] + L-Alanine [cytosol] + H+ [cytosol] + Phosphate [cytosol]. L-alanine transport via ABC system (periplasm), encoded by livF-I and livG and livM and livH and livK.
- L-Aspartate [periplasm] + ATP [cytosol] + H2O [cytosol] -> ADP [cytosol] + L-Aspartate [cytosol] + H+ [cytosol] + Phosphate [cytosol]. L-aspartate transport via ABC system (periplasm) (EC 3.6.3.21), encoded by (yhdW and yhdY and yhdZ and yhdX) or (gltI and gltJ and gltL and gltK).
- ATP [cytosol] + Beta alanylL alanine [periplasm] + H2O [cytosol] -> ADP [cytosol] + Beta alanylL alanine [cytosol] + H+ [cytosol] + Phosphate [cytosol]. Beta alanyl L alanine transport via ABC system  periplasm, encoded by (dppA-I or dppA-II or dppA-III) and dppB and dppC and dppD and dppF.
- ATP [cytosol] + Beta alanyl beta alanine [periplasm] + H2O [cytosol] -> ADP [cytosol] + Beta alanyl beta alanine [cytosol] + H+ [cytosol] + Phosphate [cytosol]. Beta alanyl beta alanine transport via ABC system  periplasm, encoded by (dppA-I or dppA-II or dppA-III) and dppB and dppC and dppD and dppF.
- ATP [cytosol] + Beta alanylL glycine [periplasm] + H2O [cytosol] -> ADP [cytosol] + Beta alanylL glycine [cytosol] + H+ [cytosol] + Phosphate [cytosol]. Beta alanyl L glycine transport via ABC system  periplasm, encoded by (dppA-I or dppA-II or dppA-III) and dppB and dppC and dppD and dppF.
- ATP [cytosol] + Beta alanylL leucine [periplasm] + H2O [cytosol] -> ADP [cytosol] + Beta alanylL leucine [cytosol] + H+ [cytosol] + Phosphate [cytosol]. Beta alanyl L leucine transport via ABC system  periplasm, encoded by (dppA-I or dppA-II or dppA-III) and dppB and dppC and dppD and dppF.
- ATP [cytosol] + Beta Alaninamide [periplasm] + H2O [cytosol] -> ADP [cytosol] + Beta Alaninamide [cytosol] + H+ [cytosol] + Phosphate [cytosol]. Beta alanyl L alanine transport via ABC system  periplasm, encoded by (dppA-I or dppA-II or dppA-III) and dppB and dppC and dppD and dppF.
- ATP [cytosol] + Butanesulfonate [periplasm] + H2O [cytosol] -> ADP [cytosol] + Butanesulfonate [cytosol] + H+ [cytosol] + Phosphate [cytosol]. Butanesulfonate transport via ABC system (periplasm), encoded by (ssuA and ssuB and ssuC) or (tauA and tauB-II and tauC).
- D-Alanine [periplasm] + ATP [cytosol] + H2O [cytosol] -> ADP [cytosol] + D-Alanine [cytosol] + H+ [cytosol] + Phosphate [cytosol]. D-alanine transport via ABC peptide transporter, encoded by livF-II and braF and braD and PP_4867 and braE.
- Meso-2,6-Diaminoheptanedioate [periplasm] + ATP [cytosol] + H2O [cytosol] -> Meso-2,6-Diaminoheptanedioate [cytosol] + ADP [cytosol] + H+ [cytosol] + Phosphate [cytosol]. M-diaminopimelic acid ABC transport (periplasm), no gene assigned.
- D-Arginine [periplasm] + ATP [cytosol] + H2O [cytosol] -> ADP [cytosol] + D-Arginine [cytosol] + H+ [cytosol] + Phosphate [cytosol]. D arginine transport via ABC system  periplasm, no gene assigned.
- D Asparagine [periplasm] + ATP [cytosol] + H2O [cytosol] -> ADP [cytosol] + D Asparagine [cytosol] + H+ [cytosol] + Phosphate [cytosol]. D asparagine transport via ABC system  periplasm, no gene assigned.
- ATP [cytosol] + H2O [cytosol] + D-Ornithine [periplasm] -> ADP [cytosol] + H+ [cytosol] + D-Ornithine [cytosol] + Phosphate [cytosol]. D Ornithine transport via ABC system  periplasm, encoded by PP_0280 and PP_0281 and artJ and aotP.
- ATP [cytosol] + H2O [cytosol] + D-Proline [periplasm] -> ADP [cytosol] + H+ [cytosol] + Phosphate [cytosol] + D-Proline [cytosol]. D proline transport via ABC system  periplasm, no gene assigned.
- ATP [cytosol] + H2O [cytosol] + D Valine [periplasm] -> ADP [cytosol] + H+ [cytosol] + Phosphate [cytosol] + D Valine [cytosol]. D valine transport via ABC system  periplasm, encoded by livF-II and braF and braD and PP_4867 and braE.
- 4-Aminobutanoate [periplasm] + ATP [cytosol] + H2O [cytosol] -> 4-Aminobutanoate [cytosol] + ADP [cytosol] + H+ [cytosol] + Phosphate [cytosol]. GABA transport via ABC system  periplasm, encoded by PP_3814 and PP_3815 and PP_3816 and PP_3817.
- Cis 4 Hydroxy D proline [periplasm] + ATP [cytosol] + H2O [cytosol] -> Cis 4 Hydroxy D proline [cytosol] + ADP [cytosol] + H+ [cytosol] + Phosphate [cytosol]. Cis 4 Hydroxy D proline transport via ABC system, encoded by yveA.
- Trans 4 Hydroxy L proline [periplasm] + ATP [cytosol] + H2O [cytosol] -> Trans 4 Hydroxy L proline [cytosol] + ADP [cytosol] + H+ [cytosol] + Phosphate [cytosol]. Trans 4 Hydroxy D proline transport via ABC system, encoded by yveA.
- ATP [cytosol] + H2O [cytosol] + Nickel [periplasm] -> ADP [cytosol] + H+ [cytosol] + Nickel [cytosol] + Phosphate [cytosol]. Nickel transport via ABC system (uptake, periplasm) (EC 3.6.3.24), encoded by (nikA and nikB and nikC and nikD and nikE) or mgtA.
- ATP [cytosol] + H2O [cytosol] + Nickel [cytosol] -> ADP [cytosol] + H+ [cytosol] + Nickel [periplasm] + Phosphate [cytosol]. Nickle (Ni+2) ABC transporter (periplasm) (EC 3.6.3.24), encoded by nikD or nikE.

Genes: hisP, hisM, hisQ, argT, yhdW, yhdY, yhdZ, yhdX, dppA-I, dppA-II, dppA-III, dppB, dppC, dppD, dppF, yehX, yehW, PP_0871, PP_0870, cbcV, cbcW, cbcX, PP_0075, PP_0076, caiX, cysA, sbp-II, cysU, cysW, sbp-I, sctC, fliY, sctS, PP_0280, PP_0281, artJ, aotP, PP_3593, PP_3594, PP_3595, PP_3597, ssuA, ssuB, ssuC, tauA, tauB-II, tauC, PP_4425, PP_4428, PP_4427, PP_4426, gtsA, gtsB, gtsC, gtsD, gltI, gltJ, gltL, gltK, betX, livF-I, livG, livM, livH, livK, livF-II, braF, braD, PP_4867, braE, kdpA, kdpB, kdpC, metI, metN, metQ, metP, metNB, PP_0221, mgtA, PP_3801, PP_3802, PP_3803, modA, modB, modC, nikA, nikB, nikC, nikD, nikE, PP_0207, tauB-I, PP_0208, PP_3636, PP_3637, PP_3635, msbA, PP_3466, PP_2673, PP_2676, pstA, pstB-I, pstC, pstS, PP_5327, pstB-II, PP_5328, PP_5329, opuA, PP_2775, PP_0411, PP_0413, PP_0414, PP_0412, spuE, spuF, spuG, spuH, spuD, potF-II, potF-IV, potF-I, rbsA-I, rbsB, rbsC, rbsD, PP_4689, hmuV, PP_4688, PP_4686, urtA, urtB, urtC, urtD, urtE, PP_0120, znuB, znuC, ydcT, PP_1722, PP_3817, ccmA, fbpC, PP_0524, PP_2417, PP_2416, phnC, ptxB, phnE, ptxC, PP_5135, PP_5136, PP_3814, PP_3815, PP_3816, yveA